Organism: Bacillus subtilis subsp. subtilis str. 168
Source: Abasy Atlas

Activated targets (9):
- yclI (BSU03740), ABC transporter permease: weak evidence
- ykcC (BSU12890), glycosyltransferase YkcC: weak evidence
- ykcB (BSU12880), mannosyltransferase YkcB: weak evidence
- yclH (BSU03730), ABC transporter ATP-binding protein: weak evidence
- yfjR (BSU07990), oxidoreductase: weak evidence
- yycA (BSU40490), mannosyltransferase YycA: weak evidence
- yngA (BSU18170), membrane protein: weak evidence
- yngB (BSU18180), UTP--glucose-1-phosphate uridylyltransferase YngB: weak evidence
- yngC (BSU18190), membrane protein: weak evidence

Regulon: yclJ regulon
Regulator gene: BSU03750, two-component response regulator [YclK] (possibly involved in arabinogalactan metabolism)
